# NtrC regulon

Organism: Burkholderia phymatum STM815
Source: RegPrecise 3
Regulator type: Transcription factor
Regulation mode: activator (repressor)
Size: 7 genes in 2 operons
Method: comparative genomics reconstruction; positions are relative to the first gene's start codon

Regulated operons:
- glnA-ntrB-ntrC. Site: TGCCCTGTGATGGTGCA at -273 (score 4.4). Genes: glnA (Bphy_1481): Glutamine synthetase type I (EC 6.3.1.2); ntrB (Bphy_1480): Nitrogen regulation protein NR(II) (EC 2.7.3.-); ntrC (Bphy_1479): Nitrogen regulation protein NR(I), Fis family.
- narK-nasD-nasE-nasBA. Site: TGCACCAGCCCAGTGCC at -272 (score 4.6). Genes: narK (Bphy_5658): Nitrate/nitrite antiporter; nasD (Bphy_5659): Nitrite reductase, large subunit (EC 1.7.1.4); nasE (Bphy_5660): Nitrite reductase, small subunit (EC 1.7.1.4); nasBA (Bphy_5661): Assimilatory nitrate reductase, large and small subunits protein fusion (EC:1.7.99.4).

Biological process: Nitrogen assimilation
Effector: Phosphorylated NtrB, signal histidine kinase
Regulator family: Fis
Regulator locus tag: Bphy_1479
Regulog: NtrC - Burkholderia
